iRC1080: Pyruvate metabolism
Organism: Chlamydomonas reinhardtii
32 reactions and 34 genes.

reaction | equation | compartment | EC | gene rule | PMID
ACALD: Acetaldehyde dehydrogenase (acetylating) | Acetaldehyde + CoA + NAD+ -> Acetyl-CoA + H+ + NADH | cytosol | 1.2.1.10 | CRv4_Au5_s20_g8212_t1 | -
ACACT1r: Acetyl-CoA C-acetyltransferase | 2 Acetyl-CoA -> Acetoacetyl-CoA + CoA | cytosol | 2.3.1.9 | CRv4_Au5_s2_g9723_t1 | -
ADHEr: Acetaldehyde dehydrogenase | Acetyl-CoA + 2 H+ + 2 NADH -> CoA + Ethanol + 2 NAD+ | cytosol | - | CRv4_Au5_s16_g6436_t1 or CRv4_Au5_s20_g8212_t1 | -
ACALDh: Acetaldehyde dehydrogenase (acetylating), chloroplast | Acetaldehyde + CoA + NAD+ -> Acetyl-CoA + H+ + NADH | chloroplast | 1.2.1.10 | CRv4_Au5_s20_g8212_t1 | -
ACCOAhi: Acetyl-CoA carboxylase | Acetyl-CoA + ATP + Bicarbonate -> ADP + Malonyl CoA C24H33N7O19P3S + Phosphate | chloroplast | 6.4.1.2 | (CRv4_Au5_s17_g7349_t1 and CRv4_Au5_s12_g2759_t1) or (CRv4_Au5_s17_g7349_t1 and CRv4_Au5_s12_g3449_t1) or (CRv4_Au5_s17_g7349_t1 and CRv4_Au5_s8_g14652_t1) | -
IPPSh: 2-isopropylmalate synthase, chloroplast | 3-Methyl-2-oxobutanoate + Acetyl-CoA + H2O -> 3-Carboxy-3-hydroxy-4-methylpentanoate + CoA + H+ | chloroplast | 2.3.3.13 | CRv4_Au5_s6_g12572_t1 | -
PTArh: Phosphotransacetylase | Acetyl-CoA + Phosphate <-> Acetyl phosphate + CoA | chloroplast | 2.3.1.8 | CRv4_Au5_s17_g7027_t1 or CRv4_Au5_s9_g15405_t1 | -
ACKrh: Acetate kinase, chloroplast | Acetate + ATP <-> Acetyl phosphate + ADP | chloroplast | 2.7.2.15, 2.7.2.1 | CRv4_Au5_s17_g7241_t1 or CRv4_Au5_s9_g15407_t1 | -
APhi: Acylphosphatase | Acetyl phosphate + H2O -> Acetate + H+ + Phosphate | chloroplast | 3.6.1.7 | CRv4_Au5_s12_g3901_t1 | -
ALCDH_nadp_hi: Alcohol dehydrogenase (ethanol, NADP), chloroplast | Acetaldehyde + H+ + NADPH -> Ethanol + NADP+ | chloroplast | 1.1.1.71, 1.1.1.21, 1.1.1.2, 1.1.1.1, 1.1.1.184 | CRv4_Au5_s2_g9414_t1 | -
ALCD2y: Alcohol dehydrogenase (ethanol, NADP) | Acetaldehyde + H+ + NADPH -> Ethanol + NADP+ | cytosol | 1.1.1.71, 1.1.1.21, 1.1.1.2, 1.1.1.1, 1.1.1.184 | CRv4_Au5_s2_g9414_t1 | -
ALCD2ir: Alcohol dehydrogenase  reverse rxn  acetaldehyde   ethanol | Acetaldehyde + H+ + NADH -> Ethanol + NAD+ | cytosol | 1.1.1.71, 1.1.1.1 | CRv4_Au5_s16_g6435_t1 or CRv4_Au5_s16_g6436_t1 or CRv4_Au5_s20_g8212_t1 | -
ALDD2x: Aldehyde dehydrogenase (acetaldehyde, NAD) | Acetaldehyde + H2O + NAD+ -> Acetate + 2 H+ + NADH | cytosol | 1.2.1.3, 1.2.1.5 | CRv4_Au5_s12_g3076_t1 | -
ASPTA: Aspartate transaminase | 2-Oxoglutarate + L-Aspartate <-> L-Glutamate + Oxaloacetate | cytosol | 2.6.1.1 | CRv4_Au5_s2_g8757_t1 or CRv4_Au5_s2_g9246_t1 | -
GLYOXm: Hydroxyacylglutathione hydrolase  mitochondrial | H2O + (R)-S-Lactoylglutathione -> Reduced glutathione + H+ + D-Lactate | mitochondria | 3.1.2.6 | CRv4_Au5_s12_g4217_t1 | -
D_LACDHm: D-lactate dehydrogenase (cytochrome) | 2 Ferricytochrome c C42H52FeN8O6S2 + D-Lactate -> 2 Ferrocytochrome c C42H53FeN8O6S2 + 2 H+ + Pyruvate | mitochondria | - | (CRv4_Au5_s10_g346_t1 and CRv4_Au5_s12_g3518_t1) or (CRv4_Au5_s10_g346_t1 and CRv4_Au5_s15_g5828_t1) or (CRv4_Au5_s8_g14873_t1 and CRv4_Au5_s12_g3518_t1) or (CRv4_Au5_s8_g14873_t1 and CRv4_Au5_s15_g5828_t1) | -
LDHm: D-lactate dehydrogenase | D-Lactate + NAD+ <-> H+ + NADH + Pyruvate | mitochondria | 1.1.1.28 | CRv4_Au5_s7_g13927_t1 | -
LDH_Lm: L-lactate dehydrogenase, mitochondria | L-Lactate + NAD+ <-> H+ + NADH + Pyruvate | mitochondria | 1.1.1.27 | - | -
PFLACTm: Formate C-acetyltransferase, mitochondrial | CoA + Pyruvate -> Acetyl-CoA + Formate | mitochondria | 2.3.1.54 | CRv4_Au5_s1_g1862_t1 | -
ACDHmi: Acetaldehyde-CoA dehydrogenase, mitochondrial | Acetyl-CoA + 2 H+ + 2 NADH -> CoA + Ethanol + 2 NAD+ | mitochondria | - | CRv4_Au5_s16_g6436_t1 or CRv4_Au5_s20_g8212_t1 | -
PTArm: Phosphotransacetylase, mitochondrial | Acetyl-CoA + Phosphate <-> Acetyl phosphate + CoA | mitochondria | 2.3.1.8 | CRv4_Au5_s17_g7027_t1 or CRv4_Au5_s9_g15405_t1 | -
ACKrm: Acetate kinase, mitochondrial | Acetate + ATP <-> Acetyl phosphate + ADP | mitochondria | 2.7.2.15, 2.7.2.1 | CRv4_Au5_s17_g7241_t1 or CRv4_Au5_s9_g15407_t1 | -
PYRDC_1: Pyruvate carboxy-lyase (acetaldehyde-forming) | H+ + Pyruvate -> Acetaldehyde + CO2 | mitochondria | 4.1.1.1 | CRv4_Au5_s3_g10466_t1 | -
ALCD2irm: Alcohol dehydrogenase  reverse rxn  acetaldehyde   ethanol   mitochondrial | Acetaldehyde + H+ + NADH -> Ethanol + NAD+ | mitochondria | 1.1.1.71, 1.1.1.1 | CRv4_Au5_s16_g6435_t1 or CRv4_Au5_s16_g6436_t1 or CRv4_Au5_s20_g8212_t1 | -
ALDD2xm: Aldehyde dehydrogenase  acetylaldehyde  NAD   mitochondrial | Acetaldehyde + H2O + NAD+ -> Acetate + 2 H+ + NADH | mitochondria | 1.2.1.3, 1.2.1.5 | CRv4_Au5_s12_g3076_t1 | -
LALDO2x: D-Lactaldehyde:NAD+ 1-oxidoreductase | H+ + Methylglyoxal + NADH <-> D-Lactaldehyde + NAD+ | cytosol | 1.1.1.79, 1.1.1.78 | CRv4_Au5_s16_g6846_t1 | -
LALDO: D-Lactaldehyde NAD+ oxidoreductase (glutathione-formylating) | Reduced glutathione + D-Lactaldehyde + NAD+ -> H+ + (R)-S-Lactoylglutathione + NADH | cytosol | - | CRv4_Au5_s12_g3931_t1 or CRv4_Au5_s12_g3932_t1 or CRv4_Au5_s7_g13868_t1 | -
LGTHL: Lactoylglutathione lyase | Reduced glutathione + Methylglyoxal -> (R)-S-Lactoylglutathione | cytosol | 4.4.1.5 | CRv4_Au5_s10_g960_t2 or CRv4_Au5_s16_g6617_t1 or CRv4_Au5_s4_g11595_t1 | -
LLDH_ferr_m: L-lactate dehydrogenase (cytochrome) | 2 Ferricytochrome c C42H52FeN8O6S2 + L-Lactate -> 2 Ferrocytochrome c C42H53FeN8O6S2 + 2 H+ + Pyruvate | mitochondria | - | (CRv4_Au5_s9_g15537_t1 and CRv4_Au5_s12_g3518_t1) or (CRv4_Au5_s9_g15537_t1 and CRv4_Au5_s15_g5828_t1) | -
LLDH_ferr_x: L-Lactate dehydrogenase (ferricytochrome) | 2 Ferricytochrome c C42H52FeN8O6S2 + L-Lactate -> 2 Ferrocytochrome c C42H53FeN8O6S2 + 2 H+ + Pyruvate | peroxisome/glyoxysome | - | CRv4_Au5_s9_g15537_t1 | -
LLDHh: L-lactate dehydrogenase | L-Lactate + NAD+ <-> H+ + NADH + Pyruvate | chloroplast | 1.1.1.27 | - | -
PFLh: Pyruvate formate lyase | CoA + Pyruvate -> Acetyl-CoA + Formate | chloroplast | 2.3.1.54 | CRv4_Au5_s1_g1862_t1 | -

Genes: CRv4_Au5_s2_g9723_t1, CRv4_Au5_s20_g8212_t1, CRv4_Au5_s17_g7349_t1, CRv4_Au5_s12_g2759_t1, CRv4_Au5_s12_g3449_t1, CRv4_Au5_s8_g14652_t1, CRv4_Au5_s16_g6436_t1, CRv4_Au5_s17_g7241_t1, CRv4_Au5_s9_g15407_t1, CRv4_Au5_s2_g9414_t1, CRv4_Au5_s16_g6435_t1, CRv4_Au5_s12_g3076_t1, CRv4_Au5_s12_g3901_t1, CRv4_Au5_s2_g8757_t1, CRv4_Au5_s2_g9246_t1, CRv4_Au5_s10_g346_t1, CRv4_Au5_s12_g3518_t1, CRv4_Au5_s15_g5828_t1, CRv4_Au5_s8_g14873_t1, CRv4_Au5_s12_g4217_t1, CRv4_Au5_s6_g12572_t1, CRv4_Au5_s12_g3931_t1, CRv4_Au5_s12_g3932_t1, CRv4_Au5_s7_g13868_t1, CRv4_Au5_s16_g6846_t1, CRv4_Au5_s7_g13927_t1, CRv4_Au5_s10_g960_t2, CRv4_Au5_s16_g6617_t1, CRv4_Au5_s4_g11595_t1, CRv4_Au5_s9_g15537_t1, CRv4_Au5_s1_g1862_t1, CRv4_Au5_s17_g7027_t1, CRv4_Au5_s9_g15405_t1, CRv4_Au5_s3_g10466_t1